Gadodiamide hydrate
KEGG compound C13106
Also called: Gadodiamide

Properties
Formula: C16H26N5O8. Gd. xH2O

Comment
Same as: D01645

Cross-references
CAS: 122795-43-1
PubChem: 585170
